# CueR regulon

Organism: Ralstonia eutropha H16
Source: RegPrecise 3
Regulator type: Transcription factor
Regulation mode: activator (repressor)
Size: 4 genes in 3 operons
Method: comparative genomics reconstruction; positions are relative to the first gene's start codon

Regulated operons:
- copA2. Site: ACCTTCCAACGATGGGAACCT at -358 (score 5.4). Genes: copA2 (H16_A2173): Copper-translocating P-type ATPase (EC 3.6.3.4).
- copA-cueR. Site: ACCTTCCAATGATGGTAAGGT at -61 (score 6). Genes: copA (H16_A3668): Copper-translocating P-type ATPase (EC 3.6.3.4); cueR (H16_A3667): Copper-responsive transcriptional regulator, MerR family.
- copZ. Site: CGCTTCCCACCATGGGAAGGT at -81 (score 5.5). Genes: copZ (H16_A3669): Copper chaperone.

Biological process: Copper resistance
Effector: Copper ion, (Cu+)
Regulator family: MerR
Regulator locus tag: H16_A3667
Regulog: CueR - Ralstonia
